NRF2 peptide with its seven Neh domains and their roles
NRF2 signaling cascade in amyotrophic lateral sclerosis: bridging the gap between promise and reality. Pauline Tarot, et al. Neural Regen Res. 2024 May;19(5):NA. PMC10749620, F2

NRF2 peptide with its seven Neh domains and their roles.The Neh2 domain contains two motifs (DLG and ETGE sequences) regulating the NRF2 stability through its binding site to KEAP1 protein and CUL3 ubiquitin ligase complex or to the Synoviolin E3 ubiquitin ligase (HDR1). The Neh3, Neh4, and Neh5 domains are necessary for the NRF2 interaction with other coactivators. The Neh7 domain allows NRF2 to bind the RXRα resulting in an inhibition of the NRF2-ARE signaling pathway. The Neh6 domain serves as a negative regulator by binding β-TrCP leading to NRF2 degradation. Finally, the Neh1 domain regulates DNA binding. Created with BioRender.com. β-TrCP: β-transducin repeat-containing protein; CUL3: Cullin3; KEAP1: Kelch-like ECH-associated protein 1; Neh: NRF2-ECH Homology; NRF2: nuclear factor erythroid-2 related factor 2; RBX1: recruiting ubiquitin enzyme E2; RXRα: retinoic X receptor alpha; Ub: ubiquitin.

Possible Homo sapiens genes, matched automatically to the figure's text: RBX1, CUL3, KEAP1, RXRA, MAF
